Text mining of the figure suggests these Homo sapiens genes: FHL1, POLI, NDP
Text mining of the figure suggests these Mus musculus genes: Fhl1, Poli, Ndp

Caption: (A) This diagram summarizes known links between inducers (nutrients and stresses), signaling pathways, transcription factors (TFs), cellular processes vital of CLS, and GO terms enriched in the myriocin-responsive gene set. Activation, inhibition and repression are not indicated in order to emphasize linkage relationships. Details about signaling pathways can be found in a review (). TFs are ones with known roles in longevity and were selected from those predicted to control expression of myriocin-responsive genes (). Shown in red (up-regulated genes) or green-shaded boxes (down-regulated genes) at the bottom of the Figure are enriched GO terms which support inclusion of the indicated signaling pathways, transcription factors and cellular processes. Abbreviations: HAP, Hap2/3/4/5 complex; NDP, nitrogen discrimination pathway; AA syn, amino acid biosynthesis.
Paper: Reducing Sphingolipid Synthesis Orchestrates Global Changes to Extend Yeast Lifespan. Jun Liu, et al. Aging Cell. ;12(5):833-841. PMC3773046, F1
Pathway figure: Reducing Sphingolipid Synthesis Orchestrates Global Changes to Extend Yeast Lifespan
